Eg3 kinase
Homo sapiens, Phospho.ELM

Substrates and sites (1):
- CDC25B (cell division cycle 25B): S169 HSPVLRNITNSQAPDGRRKSE; S323 SKCQRLFRSPSMPCSVIRPIL; PMID 15908796, 12400006
